Curated chemical-gene interactions, Comparative Toxicogenomics Database
Organism: Homo sapiens

The compound results in increased expression of protein:
- APAF1, BAX, FASLG, TP53 (PMID 24365254)

The compound results in increased cleavage of protein:
- CASP3, CASP8, CASP9, PARP1 (PMID 24365254)

The compound results in decreased phosphorylation of protein:
- AKT1 (PMID 24365254)

The compound results in increased expression of mRNA:
- BAX (PMID 24365254)

The compound results in decreased expression of mRNA:
- BCL2 (PMID 24365254)

The compound results in decreased expression of protein:
- BCL2 (PMID 24365254)

Effects on cell and tissue processes:
- the compound results in increased apoptotic process, in MCF-7 Cells (PMID 24365254)
- the compound results in decreased cell population proliferation, in MCF-7 Cells (PMID 24365254)
- the compound results in increased mitochondrial depolarization, in MCF-7 Cells (PMID 24365254)
- the compound results in increased reactive oxygen species metabolic process, in MCF-7 Cells (PMID 24365254)
- the compound results in increased release of cytochrome c from mitochondria, in MCF-7 Cells (PMID 24365254)

Compound: BDMC-A (MeSH C580697)
